Pathway: spermidine biosynthesis
Organism: Nitrosomonas europaea (strain ATCC 19718 / CIP 103999 / KCTC 2705 / NBRC 14298)

Class: Amine and polyamine biosynthesis

Sub-pathway: spermidine from putrescine
Step 1 of 1: Polyamine aminopropyltransferase, gene speE (NE0347), UniProt Q82XD4, EC 2.5.1.16
  S-adenosyl 3-(methylsulfanyl)propylamine + putrescine = S-methyl-5'-thioadenosine + spermidine + H(+) [RHEA:12721]
  Location: Cytoplasm
  Function: Catalyzes the irreversible transfer of a propylamine group from the amino donor S-adenosylmethioninamine (decarboxy-AdoMet) to putrescine (1,4-diaminobutane) to yield spermidine.
  Evidence for the pathway: by sequence model
